Curated chemical-gene interactions, Comparative Toxicogenomics Database
Organism: Rattus norvegicus

Effects on cell and tissue processes:
- the compound results in increased cell population proliferation, in Colon (PMID 407708)
- the compound results in increased vasoconstriction, in Cardiovascular System (PMID 7203824)

Compound: Metaraminol (MeSH D008680)
